# Stk38 (serine/threonine kinase 38)

Organism: Mus musculus
Source: PhosphoSitePlus regulatory sites

Modified sites with a known effect (1):
- T444 phosphorylation: DWVFINYtYKRFEGL | domain Pkinase_C | function: enzymatic activity, induced | process: apoptosis, induced; signaling pathway regulation | note: MST-NDR pathway | PMID 21730291

Protein type: EC 2.7.11.1; KINASE; Kinase, protein; Protein kinase, AGC; Protein kinase, Ser/Thr (non-receptor)
UniProt: Q91VJ4
